a 5,6-dihydrouridine in tRNA (cpd42582) in ModelSEED biochemistry

Consumed in:
- NADP + a 5,6-dihydrouridine in tRNA <=> NADPH + H+ + a uridine in tRNA (rxn49557)
- NAD + a 5,6-dihydrouridine in tRNA <=> NADH + H+ + a uridine in tRNA (rxn53703)